1-hydroxy-2-isopropylbenzene (cpd24203) in ModelSEED biochemistry

formula C9H12O, charge 0, mass 136.0; SMILES CC(C)c1ccccc1O; InChIKey CRBJBYGJVIBWIY-UHFFFAOYSA-N

Synonyms: 2-(1-Methylethyl)phenol; 2-(propan-2-yl)phenol; 2-isopropylphenol; o-cumenol; o-hydroxycumene; o-Cumenol; o-Hydroxycumene; o-Isopropylphenol

MetaCyc CPD-14150; ChEBI 38506

Formed in:
- H2O + H+ + Isoprocarb => CO2 + Methanamine + 1-hydroxy-2-isopropylbenzene (rxn58916)
Consumed in:
- NADH + O2 + H+ + 1-hydroxy-2-isopropylbenzene => H2O + NAD + 3-Isopropylcatechol (rxn23425, EC 1.14.13.-)